6-Deoxyerythronolide B (cpd02075) in ModelSEED biochemistry

formula C21H38O6, charge 0, mass 386.0; SMILES CC[C@H]1OC(=O)[C@H](C)[C@@H](O)[C@H](C)[C@@H](O)[C@@H](C)C[C@@H](C)C(=O)[C@H](C)[C@@H](O)[C@H]1C; InChIKey HQZOLNNEQAKEHT-IBBGRPSASA-N

Synonyms: (3R,4S,5R,6S,7S,9R,11R,12S,13R,14R)-14-ethyl-4,6,12-trihydroxy-3,5,7,9,11,13-hexamethyloxacyclotetradecane-2,10-dione; 3,5,11-Trihydroxyerythranolid-9-one; 6,12-Dideoxy-erythronolide A

KEGG C03240; MetaCyc CPD-428; ChEBI 16089

Formed in:
- Propionyl-CoA + 6 Methylmalonyl-CoA <=> 7 CoA + 6 CO2 + 6-Deoxyerythronolide B (rxn00667, EC 2.3.1.94)
- 6 NADPH + 12 H+ + Propionyl-CoA + 6 Methylmalonyl-CoA => H2O + 6 NADP + 7 CoA + 6 CO2 + 6-Deoxyerythronolide B (rxn14196, EC 2.3.1.94)
- 6 NADPH + 12 H+ + Propionyl-CoA + 6 D-methylmalonyl-CoA => H2O + 6 NADP + 7 CoA + 6 CO2 + 6-Deoxyerythronolide B (rxn14350, EC 2.3.1.94)
Consumed in:
- O2 + 6-Deoxyerythronolide B <=> Erythronolide B (rxn03582, EC 1.14.-.-)
- NADPH + O2 + H+ + 6-Deoxyerythronolide B => H2O + NADP + Erythronolide B (rxn23248, EC 1.14.13.-, 1.14.13.188)
- O2 + 2 H+ + 6-Deoxyerythronolide B + 2 Reduced-ferredoxins <=> H2O + Erythronolide B + 2 Oxidized-ferredoxins (rxn48550, EC 1.14.15.35)
- O2 + 2 H+ + 6-Deoxyerythronolide B + 2 reduced [2Fe-2S]-[ferredoxin] <=> H2O + Erythronolide B + 2 oxidized [2Fe-2S]-[ferredoxin] (rxn51143)